MNXR119999: (E3-independent) E2 ubiquitin-conjugating enzyme

Reaction: an [E1 ubiquitin-activating enzyme]-L-cysteine (MNXM146365) + H(+) (MNXM1) + N6-monoubiquitinyl-[protein]-L-lysine (MNXM6407) = an [E1 ubiquitin-activating enzyme]-S-ubiquitinyl-L-cysteine (MNXM146367) + a [protein]-L-lysine (MNXM729235)
Mass and charge balanced.
Compounds:
- an [E1 ubiquitin-activating enzyme]-L-cysteine (MNXM146365; metacycM:Ubiquitin-activating-protein-E1-L-cys), C3H5NOS*2, charge 0, SMILES [*]N[C@@H](CS)C([*])=O
- H(+) (MNXM1; mnx:PROTON), H, charge 1, SMILES [H+]
- N6-monoubiquitinyl-[protein]-L-lysine (MNXM6407; chebi:134522), C8H14N3O2*3, charge 0, SMILES [*]NCC(=O)NCCCC[C@H](N[*])C([*])=O
- an [E1 ubiquitin-activating enzyme]-S-ubiquitinyl-L-cysteine (MNXM146367; metacycM:S-ubiquitinyl-UAP-E1-L-cysteine), C5H7N2O2S*3, charge 0, SMILES [*]NCC(=O)SC[C@H](N[*])C([*])=O
- a [protein]-L-lysine (MNXM729235; metacycM:Protein-L-lysine), C6H13N2O*2, charge 1, SMILES [*]N[C@@H](CCCC[NH3+])C([*])=O
EC numbers: 2.3.2.24 ((E3-independent) E2 ubiquitin-conjugating enzyme)

The same reaction in each source database:
- MetaCyc RXN-16302: an [E1 ubiquitin-activating enzyme]-S-ubiquitinyl-L-cysteine + a [protein]-L-lysine = an [E1 ubiquitin-activating enzyme]-L-cysteine + a [protein]-N6-monoubiquitinyl-L-lysine + H+
